Organism: Homo sapiens
Source: OmniPath curated transcription factor targets

Targets, with the resources that list them (8):
- JUNB (JunB proto-oncogene, AP-1 transcription factor subunit): TRRUST; PMID 16707624
- JUND (JunD proto-oncogene, AP-1 transcription factor subunit): TRRUST; PMID 16707624
- ROS1 (ROS proto-oncogene 1, receptor tyrosine kinase): TRRUST; PMID 16707624
- EGR1 (early growth response 1): TRRUST; PMID 16707624
- FOSL1 (FOS like 1, AP-1 transcription factor subunit): TRRUST; PMID 16707624
- FOS (Fos proto-oncogene, AP-1 transcription factor subunit): TRRUST; PMID 16707624
- TXNIP (thioredoxin interacting protein): TRRUST; PMID 16707624
- KIT (KIT proto-oncogene, receptor tyrosine kinase): TRRUST; PMID 16707624

Transcription factor: RBMX (RNA binding motif protein X-linked)
